Urea cycle/amino group metabolism in Homo sapiens
Subsystem of Bordbar2011_HumanErythrocyte_MetabolicNetwork (BioModels MODEL1106080000), a genome-scale metabolic model of Homo sapiens. It holds 4 reactions and 4 genes.

1. arginase (ARGN), EC 3.5.3.1
   L-Arginine + H2O -> Ornithine + Urea  (cytoplasm)
   Genes: Arg1.1

2. Ornithine Decarboxylase (ORNDC), EC 4.1.1.17
   H+ + Ornithine -> CO2 + Putrescine  (cytoplasm)
   Genes: Odc1.1

3. spermidine synthase (SPMS), EC 2.5.1.16
   S-Adenosylmethioninamine + Putrescine -> 5-Methylthioadenosine + H+ + Spermidine  (cytoplasm)
   Genes: Srm.1

4. spermine synthase (SPRMS), EC 2.5.1.16, 2.5.1.22
   S-Adenosylmethioninamine + Spermidine -> 5-Methylthioadenosine + H+ + Spermine  (cytoplasm)
   Genes: Sms.1